A drug

Properties:
- Formula: C19H32NO2. Br
- Exact mass: 385.1616
- Mol weight: 386.37

Efficacy:
- Antispasmodic, Muscarinic acetylcholine receptor antagonist

Pathways of the targets:
- Calcium signaling pathway (hsa04020)
- Neuroactive ligand-receptor interaction (hsa04080)
- Cholinergic synapse (hsa04725)
- Salivary secretion (hsa04970)
- Gastric acid secretion (hsa04971)

Interactions:
- Drug interaction

Class:
- Neuropsychiatric agent
- DG01491  Muscarinic cholinergic receptor antagonist

This drug is Valethamate bromide (JAN).
KEGG drug D01538
Also called: Shinmetane (TN)

Classification:
- Anatomical Therapeutic Chemical (ATC) classification > A ALIMENTARY TRACT AND METABOLISM > A03 DRUGS FOR FUNCTIONAL GASTROINTESTINAL DISORDERS > A03A DRUGS FOR FUNCTIONAL GASTROINTESTINAL DISORDERS > A03AX Other drugs for functional gastrointestinal disorders > A03AX14 Valethamate
- Drug groups > Neuropsychiatric agent > DG01491  Muscarinic cholinergic receptor antagonist
- Target-based classification of drugs > G Protein-coupled receptors > Rhodopsin family > Acetylcholine (muscarinic) > CHRM

Comment:
- ATC code: A03AX14

Cross-references:
- CAS: 90-22-2
- PubChem: 7848601
- LigandBox: D01538
- NIKKAJI: J215.261D
